Relations of Homo sapiens LINC01749 in Comparative Toxicogenomics Database, through Pathway Commons

LINC01749 is affected by 17beta-estradiol [PMID 31614463]; benzo[a]pyrene [PMID 30157460]; hydroquinone [PMID 29221148].